MNXR145347: L amino acid ligase Ser Val

Reaction: L-valine (MNXM199) + ATP (MNXM3) + L-serine (MNXM737787) = ADP (MNXM40333) + Ser Val (MNXM732584) + phosphate (MNXM9)
Not balanced or not checked.
Compounds:
- L-valine (MNXM199; chebi:57762), C5H11NO2, charge 0, SMILES CC(C)[C@H]([NH3+])C(=O)[O-]
- ATP (MNXM3; chebi:30616), C10H12N5O13P3, charge -4, SMILES NC1=NC=NC2=C1N=CN2[C@@H]1O[C@H](COP(=O)([O-])OP(=O)([O-])OP(=O)([O-])[O-])[C@@H](O)[C@H]1O
- L-serine (MNXM737787; chebi:33384), C3H7NO3, charge 0, SMILES [NH3+][C@@H](CO)C(=O)[O-]
- ADP (MNXM40333; chebi:456216), C10H12N5O10P2, charge -3, SMILES NC1=NC=NC2=C1N=CN2[C@@H]1O[C@H](COP(=O)([O-])OP(=O)([O-])[O-])[C@@H](O)[C@H]1O
- Ser Val (MNXM732584; biggM:ser_L_val__L)
- phosphate (MNXM9; chebi:43474), HO4P, charge -2, SMILES [H]OP(=O)([O-])[O-]

The same reaction in each source database:
- BiGG LAAL12 (L amino acid ligase Ser Val): ADP C10H12N5O10P2 + H+ + Phosphate + Ser Val C8H16N2O4 = ATP C10H12N5O13P3 + L-Serine + L-Valine
